Reaction: (5Z,13E)-(15S)-11alpha,15-dihydroxy-9-oxoprost-13-enoate:NAD+15-oxidoreductase
KEGG reaction R02580

[Equation]
Prostaglandin E2 + NAD+ <=> (5Z,13E)-11alpha-Hydroxy-9,15-dioxoprost-5,13-dienoate + NADH + H+

[Compounds]
NAD+ (C00003, C21H28N7O14P2)
NADH (C00004, C21H29N7O14P2)
H+ (C00080, H)
Prostaglandin E2 (C00584, C20H32O5)
(5Z,13E)-11alpha-Hydroxy-9,15-dioxoprost-5,13-dienoate (C04707, C20H30O5)

[Substrate-product pairs]
NAD+ / NADH (RC00001)
Prostaglandin E2 / (5Z,13E)-11alpha-Hydroxy-9,15-dioxoprost-5,13-dienoate (RC00241)

[Pathways]
Arachidonic acid metabolism (map00590)

[Enzymes]
15-hydroxyprostaglandin dehydrogenase (NAD+) (EC 1.1.1.141)

[Orthologs]
15-hydroxyprostaglandin dehydrogenase (NAD) (HPGD, K00069): human HPGD

[Cross-references]
RHEA: 11879
